Automatic matches of the figure's words to Homo sapiens gene names (unchecked): HSPA5, HSPA8, GFAP, UCHL1, HMBS

Caption: Impairment of protein degradation machinery. Redox proteomics studies identified oxidatively modified proteins in DS and AD brain that are members of the protein degradative system. Specifically, UCHL1 is involved in the proteasome pathway; GRP78 and HSC71 in unfolded protein response (UPR) and GFAP in autophagy. Dysfunction of all these three processes contributes significantly to accumulation of oxidized/misfolded proteins
Paper: Redox Proteomics Analysis to Decipher the Neurobiology of Alzheimer-like Neurodegeneration: Overlaps in Down Syndrome and Alzheimer Disease Brain. D. Allan Butterfield, et al. Biochem J. ;463(2):177-189. PMC4686233, F4
Pathway figure: Redox Proteomics Analysis to Decipher the Neurobiology of Alzheimer-like Neurodegeneration: Overlaps in Down Syndrome and Alzheimer Disease Brain
